Pathway figure: Insulin-like growth factor (IGF)-1 signal transduction
Paper: Aging, Atherosclerosis, and IGF-1. Yusuke Higashi, et al. J Gerontol A Biol Sci Med Sci. 2012 Jun;67A(6):626-639. PMC3348497, F1
Text mining of the figure suggests these Homo sapiens genes: IGF1, IGF1R, IRS1

Caption: Insulin-like growth factor (IGF)-1 signal transduction. IGF-1 binds to IGF-1R and IGF-1/Insulin hybrid receptor, whereas insulin binds only to the insulin receptor (Insulin-R), and triggers several signaling pathways. IGF binding proteins modulate IGF-1 signaling by altering IGF-1 binding to the receptors. The IGF-1R is a tyrosine kinase that undergoes autophosphorylation and catalyzes the phosphorylation of multiple cellular proteins, including members of the insulin receptor substrate (IRS) family. On phosphorylation, IRSs interact with signaling molecules, including Akt, Ras/Raf, and Rac. Activation of the phosphoinositide 3-kinase and Akt pathway supports cell survival and enhances endothelial nitric oxide synthase activity, thereby inducing vasodilation. The Ras/Raf pathway is critical for proliferative responses, whereas activation of Rac is important for cell migration.
